Predicted human protein complexes, hu.MAP 2.0, confidence level 4 of 5 (1 is the highest)

Complex 02271: PDE4D, ITPKB, PDE4B
Complex 02274: CTNNA3, AMER1, CDH1, APC
Complex 02277: SLC15A4, TASL
Complex 02280: LTV1, TSR1, BYSL
Complex 02285: DPYSL5, DPYSL2, PPIL3, UBE2C
Complex 02295: BCL2L11, BCL2L1, RHPN2, BCL2, TRMO, BAD
Complex 02297: TMEM245, SEMA7A, TMEM68, SOAT1, LYPD6
Complex 02301: UQCC4, COX20
Complex 02302: ANKMY2, PTGES3, NACA2, MYH13, SYAP1
Complex 02303: TUBB2A, TUBA4A, EML2
Complex 02305: CNKSR3, PLAAT5, SAMD10, SAMD12, VCPIP1
Complex 02309: SRP68, SRP54, SRP19, BMS1
Complex 02312: WASHC2A, WASHC2C, TBC1D5, VPS26B, VPS26A, ENTR1
Complex 02316: SUV39H1, MAGEC1, ENKD1
Complex 02323: REG3G, REG3A
Complex 02324: PPARGC1B, DNAJC10, PI4KB, CASP1, RDM1
Complex 02327: ADCY9, AREG
Complex 02332: WDR81, WFDC2, WDR91, PDIA5
Complex 02334: C1R, C1S
Complex 02340: HEATR1, NOL11, UTP15, WDR75, NOL7, UTP4
Complex 02342: HNRNPA1, FAM120A, DUSP11, NHLRC2, ZNF326
Complex 02344: CREBZF, VWA5A, KIF12, MCM9, JRK
Complex 02345: SLAIN2, SLAIN1, CKAP5
Complex 02346: KCNA3, KCNA5, KCNA6
Complex 02349: ZBTB11, ZC3H8, ZCRB1, STAU2, KRR1, KRI1
Complex 02350: TNFAIP3, OTUD5
Complex 02356: FCGR2B, FCGR2C, FCGR2A, MTTP
Complex 02359: ALKBH3, ASCC1, TRIP4, ASCC3, ASCC2
Complex 02363: NECAB3, NECAB1, NECAB2
Complex 02367: TRMT1L, NTPCR
Complex 02374: ARFIP1, FXYD1, NDRG1
Complex 02375: PTAR1, YKT6
Complex 02378: ZNF808, CNPY2, H1-10, ZNF22, PURA
Complex 02382: USP16, ALPI, ALPG, ALPP
Complex 02385: PIP4K2B, NFKBIL1, ZRANB2
Complex 02386: AASDHPPT, HIKESHI, DNM1L
Complex 02394: PDCD6IP, KHNYN, RAB10, OXCT1, ETFA, GPT2, TKT, CAT, MIF
Complex 02399: VMAC, BANP
Complex 02402: PDE4DIP, L2HGDH, PM20D1, A2ML1, NPPA
Complex 02406: NIPSNAP3A, ABHD10, SARS2, KCMF1, UBR4